SynGO synapse annotation of Rab7a
Organism: Rattus norvegicus
Type: Gene Ontology causal activity model
Rationale: Rab7 is a marker for late endosomes (Zerial and McBride, 2001. PMID:11252952) Figure 4: co-localization of Synaptophysin (SYP) and GFP-Rab7 in cultured hippocampal neurons. Piccolo (PCLO) mutants disrupted endosomal Rab5 and Rab7 pathways for SV recycling. Authors concluded that "the maturation of membranes within the endosome compartment from Rab5 positive early endosomes towards late Rab7 positive endosomes is affected by the loss of Piccolo (Figure 4A)." From this we infer presynaptic localization of Rab7-positive endosomes, which cannot be directly observed from the imaging data (resolution too low).. Experimental description: "Hippocampi were harvested from Pclo(wt/wt) and Pclo(gt/gt) (Wistar) P0-2 rats of either sex" p.23 antibody: the sequence of GST-RAB7 has not been specified by authors. The antibody used in western blots was Abcam Cat# ab137029 rabbit monoclonal, which targets RAB7A
Gene products: Rab7a

Annotated activities:
1. activity of Rab7a [author statement without traceable support, cell-based assay, confocal microscopy, over expression analysis: PMID 31074746]
   occurs in: presynaptic endosome (part of hippocampal formation) [PMID 31074746]